Curated chemical-gene interactions, Comparative Toxicogenomics Database
Organism: Homo sapiens

The compound results in decreased expression of protein:
- CCND1, CCNE1, CDK2, CDK4, CDK6 (PMID 28834734)
- BCL2 (PMID 24036456)

The compound results in increased expression of protein:
- CDKN1A, CDKN1B, PPARG, PTEN (PMID 28834734)
- BAX (PMID 24036456)

The compound results in increased cleavage of protein:
- CASP3, CASP9, PARP1 (PMID 24036456)

The compound affects the localization of protein:
- AIFM1 (PMID 24036456)

The compound results in decreased phosphorylation of protein:
- AKT1 (PMID 28834734)

Interactions in context:
- 2-chloro-5-nitrobenzanilide inhibits the reaction [the compound results in decreased phosphorylation of AKT1 protein] (PMID 28834734)
- Acetylcysteine inhibits the reaction [the compound results in increased expression of BAX protein] (PMID 24036456)
- Glutathione inhibits the reaction [the compound results in increased expression of BAX protein] (PMID 24036456)
- pyrazolanthrone inhibits the reaction [the compound results in increased expression of BAX protein] (PMID 24036456)
- SB 203580 inhibits the reaction [the compound results in increased expression of BAX protein] (PMID 24036456)
- Acetylcysteine inhibits the reaction [the compound results in decreased expression of BCL2 protein] (PMID 24036456)
- Glutathione inhibits the reaction [the compound results in decreased expression of BCL2 protein] (PMID 24036456)
- pyrazolanthrone inhibits the reaction [the compound results in decreased expression of BCL2 protein] (PMID 24036456)
- SB 203580 inhibits the reaction [the compound results in decreased expression of BCL2 protein] (PMID 24036456)
- Acetylcysteine inhibits the reaction [the compound results in increased cleavage of CASP3 protein] (PMID 24036456)
- Glutathione inhibits the reaction [the compound results in increased cleavage of CASP3 protein] (PMID 24036456)
- pyrazolanthrone inhibits the reaction [the compound results in increased cleavage of CASP3 protein] (PMID 24036456)
- SB 203580 inhibits the reaction [the compound results in increased cleavage of CASP3 protein] (PMID 24036456)
- 2-chloro-5-nitrobenzanilide inhibits the reaction [the compound results in increased expression of CDKN1B protein] (PMID 28834734)
- Acetylcysteine inhibits the reaction [the compound results in increased cleavage of PARP1 protein] (PMID 24036456)
- Glutathione inhibits the reaction [the compound results in increased cleavage of PARP1 protein] (PMID 24036456)
- pyrazolanthrone inhibits the reaction [the compound results in increased cleavage of PARP1 protein] (PMID 24036456)
- SB 203580 inhibits the reaction [the compound results in increased cleavage of PARP1 protein] (PMID 24036456)
- 2-chloro-5-nitrobenzanilide inhibits the reaction [the compound results in increased expression of PPARG protein] (PMID 28834734)
- 2-chloro-5-nitrobenzanilide inhibits the reaction [the compound results in increased expression of PTEN protein] (PMID 28834734)

Effects on cell and tissue processes:
- 2-chloro-5-nitrobenzanilide inhibits the reaction [the compound results in increased apoptotic process], in Liver, Cell Line, Tumor (PMID 28834734)
- the compound results in increased apoptotic process, in Liver, Cell Line, Tumor (PMID 24036456, 28834734)
- Acetylcysteine inhibits the reaction [the compound results in increased apoptotic process], in Liver, Cell Line, Tumor (PMID 24036456)
- Cyclosporine inhibits the reaction [the compound results in increased apoptotic process], in Liver, Cell Line, Tumor (PMID 24036456)
- Glutathione inhibits the reaction [the compound results in increased apoptotic process], in Liver, Cell Line, Tumor (PMID 24036456)
- the compound results in increased cell death, in Hep G2 Cells (PMID 28834734)
- the compound results in increased cell death, in Liver, Cell Line, Tumor (PMID 28834734)
- the compound results in decreased cell population proliferation, in Liver, Cell Line, Tumor (PMID 24036456)
- the compound results in decreased cell population proliferation, in Hep G2 Cells (PMID 24036456)
- the compound results in decreased glutathione biosynthetic process, in Liver, Cell Line, Tumor (PMID 24036456)
- 2-chloro-5-nitrobenzanilide inhibits the reaction [the compound results in increased negative regulation of mitotic cell cycle], in Liver, Cell Line, Tumor (PMID 28834734)
- the compound results in increased negative regulation of mitotic cell cycle, in Liver, Cell Line, Tumor (PMID 28834734)
- the compound results in increased reactive oxygen species biosynthetic process, in Liver, Cell Line, Tumor (PMID 24036456, 28834734)
- the compound affects regulation of mitochondrial membrane potential, in Liver, Cell Line, Tumor (PMID 24036456, 28834734)
- the compound results in increased release of cytochrome c from mitochondria, in Liver, Cell Line, Tumor, Cytosol (PMID 24036456)

Compound: 3-oxo-29-noroleana-1,9(11),12-trien-2,20-dicarbonitrile (MeSH C581004)
